A KEGG ortholog group

[Reactions catalysed]
* 2 Glutathione + ROOH <=> Glutathione disulfide + H2O + ROH (R12578)

[Pathways]
* Glutathione metabolism (map00480)
* Metabolic pathways (map01100)

[Functional classification]
* Enzymes > 1. Oxidoreductases > 1.11  Acting on a peroxide as acceptor > 1.11.1  Peroxidases > 1.11.1.27  this ortholog

Name of this ortholog: glutathione-dependent peroxiredoxin
KEGG ortholog K24136
Symbol: pgdX
EC: 1.11.1.27

[Cross-references]
* COG: COG0678 COG0695

[References]
* Pauwels F et al. Purification and characterization of a chimeric enzyme from Haemophilus influenzae Rd that exhibits glutathione-dependent peroxidase activity. J Biol Chem 278:16658-66 (2003) doi:10.1074/jbc.M300157200
